Text mining of the figure suggests these Homo sapiens genes: XDH, XK, G6PD, GPD1, ME1, FAS, LPA, EDA, PEX3, KLHL27, C5

Caption: An overview of metabolic engineering of Y. lipolytica for biomanufacturing of citric acid, wax esters, long‐chain diacids, carotenoids, and omega‐3 fatty acids. Abbreviations: PEP, phosphoenolpyruvate; FK, fructose kinase; HK, hexokinase; α‐KG, alpha‐ketoglutarate; OAA, oxaloacetate; GA3P, glyceraldehyde3‐phosphate; GUT1, glycerol‐kinase 1; GLUT2, glucose transporter; ME1, malic enzyme 1; TGLs, TAG lipases; PYC, pyruvate carboxylase; TAG, triacylglycerol; ACL, ATP‐citrate lyase; ACC1, malonyl‐CoA by carboxylase; GPD1, glycerol‐3‐phosphate dehydrogenase; Gxf1, glucose/xylose facilitator; Sut1, sucrose transporter; FAA1, fatty acyl‐CoA synthetase; ACS1, cytosolic acyl‐CoA synthase; THIOs, Acyl‐CoA thioesterases; TesA, thioesterase I; TCA, tricarboxylic acid cycle; FAS, fatty acid synthesis. Green frame: Fatty acid catabolism in β‐oxidation pathway in peroxisome. Abbreviations: Pox1 to Pox6, acyl‐CoA oxidases 1–6, respectively; MFE2, peroxisomal multi‐functional enzyme; Pex3 and Pex10, peroxisome biogenesis factor 3 and 10, respectively. Yellow box: Metabolic engineering pathway of wax ester. Abbreviations: FAR, fatty acyl CoA reductase; WES, wax ester synthase. Blue box: Pentose phosphate pathway. Abbreviations: 6PGD, 6‐Phosphogluconate dehydrogenase; 6PGL, 6‐Phosphogluconolactonase; GA3P, glyceraldehyde3‐phosphate. Green box: ω‐oxidation pathway. Abbreviations: CYP450, cytochromes P450 enzyme; FAO, fatty alcohol oxidase; ADH, fatty‐alcohol dehydrogenase; FALDH, fatty aldehyde dehydrogenase. Gray and blue box within purple frame: Metabolic engineering of aerobic pathways for ω‐3 and ω‐6 FA biosynthesis in endoplasmic reticulum. Abbreviations: C16E, D9E and C20E are C16/C18, Δ‐9 and C20/C22 elongases, respectively. D4D, D5D, D8D, D9D, D12D, D15D and D17D are Δ‐4, Δ‐5, Δ‐8, Δ‐9, Δ‐12, Δ‐15 and Δ‐17 desaturases, respectively. Gray box: Part of the cytosolic fatty acid synthesis pathway. Abbreviations: LPA, lysophosphatidic acid; PA, phosphatidic acid; DAG, diacylglycerol; DGA1 and DGA2, DAG acyltransferase; PDAT, PL and DAG acyltransferase. Purple box: Metabolic engineering of carotenoid biosynthesis pathway. Abbreviations: DMAPP, dimethylallyl diphosphate, IPP, isopentenyl diphosphate; GPP, geranyl pyrophosphate; FPP, farnesyl pyrophosphate; GGPP, geranylgeranyl pyrophosphate; HMG, 3‐hydroxy‐3‐methyl‐glutaryl reductase; CrtE and GGS1, GGPP synthase; CrtB, phytoene synthase; CrtI and CarB, phytoene dehydrogenase; CrtY, lycopene cyclase; CarRP, bifunctional enzyme phytoene synthase/lycopene cyclase; CrtW, β‐carotene ketolase; CrtZ, β‐carotene hydroxylase. Blue ovals: transporters. Dash lines: Putative route, not confirmed
Paper: Cellular and metabolic engineering of oleaginous yeast Yarrowia lipolytica for bioconversion of hydrophobic substrates into high‐value products. Ya‐Hue Valerie Soong, et al. Eng Life Sci. 2019 Jun;19(6):423-443. PMC6999540, F1
Pathway figure: An overview of metabolic engineering of Y
